A KEGG ortholog group

## Pathways
* Autophagy - yeast (map04138)

The ortholog described above: autophagy-related protein 31
KEGG ortholog K21144
Symbol: ATG31

## Genes in model organisms
* Saccharomyces cerevisiae (budding yeast): ATG31
